One subsystem of OptFlux repository model iCyh755, a genome-scale metabolic model of an organism that the file does not name: 1 reaction and 1 gene.
The model file names no subsystems; reactions are grouped by the subsystem or pathway that their identifiers have in BiGG, VMH, KEGG or MetaCyc, so a group may be only a fragment of its pathway.

reaction | equation | compartment | EC | gene rule | PMID
2C-methyl-D-erythritol 2,4 cyclodiphosphate dehydratase | NADH + 2-C-methyl-D-erythritol2-4-cyclodiphosphate -> H2O + NAD + 1-Hydroxy-2-methyl-2-butenyl 4-diphosphate | cytosol | - | Cyan8802_3302 | -

Subsystem: Polyprenyl Metabolism